ACADM (Homo sapiens): relations recorded in KEGG
These relations were computed from reaction records, so a cited paper may support only one of the underlying steps.

ACADM catalyses a step that follows the step catalysed by AWAT2; CH25H; FADS2; GPD2; HMOX1; HMOX2; L2HGDH; RETSAT; SCD5 [PMID 2565344, 3035565, 8076640, 9620315, 9819701, 20195903 and 1 more]; SRD5A3.
ACADM catalyses a step that precedes the step catalysed by AWAT2; CH25H; FADS2; GPD2 [PMID 1047780, 8549872, 8973539, 9469587, 9819701, 10407780 and 2 more]; RETSAT; SCD5; SRD5A3.